Complex: MPP10 complex
Organism: Homo sapiens
Complex Portal accession: CPX-2478

Required for early co-transcriptional events in ribosome biogenesis, acting as an RNA chaperone to initiate ribosome assembly. IMP3 protein directly associates with the first 70 nucleotides of the U3 snoRNA, with a stem-loop structure within the hinge region, and thereby directs the preassembled MPP10 complex to the U3 preprocessome. A sub-unit of the small subunit (SSU) processome, a 2.2 MDa ribonucleoprotein complex involved in the processing, assembly and maturation of nascent pre-ribosomal RNA to form the small ribosomal subunit.

Gene Ontology: Mpp10 complex (GO:0034457); maturation of SSU-rRNA (GO:0030490); rRNA primary transcript binding (GO:0042134); snoRNA binding (GO:0030515); nucleolus (GO:0005730)

Components:
- MPHOSPH10 (U3 small nucleolar ribonucleoprotein protein MPP10, UniProt O00566)
- IMP4 (U3 small nucleolar ribonucleoprotein protein IMP4, UniProt Q96G21)
- IMP3 (U3 small nucleolar ribonucleoprotein protein IMP3, UniProt Q9NV31)

Reactome: R-HSA-6790892
Evidence: biological system reconstruction evidence based on inference from background scientific knowledge used in manual assertion (ECO:0005547)
References: PMID 23980203, PMID 12655004